A compound

[Properties]
* Formula: C28H48N5O8P
* Exact mass: 613.3241
* Mol weight: 613.68

[Reactions]
* ATP + Octadecanoic acid <=> Diphosphate + this compound (R12393, EC 6.2.1.57)
* this compound + Peptidyl-carrier protein <=> AMP + Stearoyl-[(hydroxy)phthioceranic acid synthase] (R12394, EC 6.2.1.57)

The compound described above: (Stearoyl)adenylate
KEGG compound C22132

[Cross-references]
* PubChem: 405226324
* ChEBI: 182160
* PDB-CCD: 1T1[PDBj]
